MNXR173588: R08784

Reaction: 6-endo-Hydroxycineole = 1,8-cineole
Not balanced or not checked.
Compounds:
- 6-endo-Hydroxycineole (MNXM733590; seedM:cpd01984), C10H18O2, charge 0, SMILES CC12CCC(C(O)C1)C(C)(C)O2
- 1,8-cineole (MNXM734504; chebi:27961), C10H18O, charge 0, SMILES CC1(C)O[C@]2(C)CC[C@H]1CC2

The same reaction in each source database:
- ModelSEED rxn15787 (R08784): 1,8-Cineol = 6-endo-Hydroxycineole
